Legionella pneumophila genome evolved to accommodate multiple regulatory mechanisms controlled by the CsrA-system
The Legionella pneumophila genome evolved to accommodate multiple regulatory mechanisms controlled by the CsrA-system. Tobias Sahr, et al. PLoS Genet. 2017 Feb;13(2):e1006629. PMC5338858, F9

A) Carbon flux into the energy production is favored by CsrA, whereas production of the storage molecule PHB is repressed. Additionally, amino acids and glucose, but not glycerol are the preferred carbon source in presence of CsrA. Proteins in red represent a negative effect of CsrA on the pathway, whereas in green, proteins are shown to be under positive control of CsrA. In black, CsrA interacts with the RNA, but no quantitive difference was observed under our condition. PrsA (Lpp0607), Ribose-phosphate pyrophosphokinase, RpiA (Lpp0108), Ribose-5-phosphate isomerase A, GlpD (Lpp1368), Glycerol-3-phosphate dehydrogenase, GlpK (Lpp1369), glycerol kinase, Tpi (Lpp2838), Triosephosphate isomerase, Zwf (Lpp0483), Glucose-6-phosphate 1-dehydrogenase, Pgl (Lpp0484), 6-Phosphogluconolactonase, Edd (Lpp0485), 6-Phosphogluconate dehydratase, Gap (Lpp0153), Glyceraldehyde 3-phosphate dehydrogenase, Pgk (Lpp0152), 3-Phosphoglycerate kinase, Eno (Lpp2020), Enolase, Pyk (Lpp0151), Pyruvate kinase, PpsA (Lpp0567), Phosphoenolpyruvate synthase, Pdh (Lpp1461), Pyruvate dehydrogenase complex, Pyc (Lpp0531), Pyruvate carboxyltransferase, Ppc (Lpp1572) Phosphoenolpyruvate carboxylase, SfcA (Lpp3043), NAD-specific malic enzyme, AcnA (LPP1659), Aconitate hydratase, Icd (Lpp0878), Isocitrate dehydrogenase, Sdh (Lpp0595), Succinate dehydrogenase, Suc (Lpp0597), 2-Oxoglutarate dehydrogenase, Ald (Lpp0986), Alanine dehydrogenase, SdaA (Lpp0854), Serine dehydratase, PhbB (Lpp0621), acetoacetyl-CoA reductase, PhbC (Lpp2038), Polyhydroxyalkanoate synthase, Adc (Lpp0728) Acetoacetate decarboxylase, Bdh (Lpp2264), 3-Hydroxybutyrate dehydrogenase. B) CsrA can act as a negative regulator of the translation initiation process by blocking the ribosome binding site of the RNA and hence, interfering with its ribosome interaction. Examples in L. pneumophila are the transcriptional regulator FleQ and the quorum sensing response regulator LqsR. Binding of CsrA leads to a conformational re-organization of the target-RNA. As a consequence, the RBS is better accessible for the ribosome yielding in a translational activation due to CsrA interaction. This mode of action might be relevant for the relA mRNA in L. pneumophila. CsrA interaction with the RNA can stabilize the target-RNA by blocking RNase-specific binding sites. Contrary, also a destabilization can be triggered by CsrA when its binding leads to conformational changes of the RNA that facilitate the attack of an RNase. In Legionella, we suggest that the fur mRNA is protected by CsrA against degradation by binding to an A(N)GGA motif overlapping a putative RNase E recognition site. Finally, CsrA can affect transcriptional elongation in a negative (promoting termination) or in a positive way (stabilizing an anti-terminator structure). The transcription of the gap gene in L. pneumophila is only guaranteed in presence of CsrA as binding of the protein prevents the Rho-dependent termination downstream of the tkt gene part of the PPP/Glycolysis operon.
